Automatic matches of the figure's words to Homo sapiens gene names (unchecked): JAK2, STAT3, CCND1

Caption: Mechanism of CYT997-induced apoptosis in GC cells. CYT997 activated mitochondrial ROS to trigger protective autophagy and inhibited JAK2/STAT3 pathway to induce G2/M arrest and apoptosis in GC
Paper: Mitochondrial ROS accumulation inhibiting JAK2/STAT3 pathway is a critical modulator of CYT997-induced autophagy and apoptosis in gastric cancer. Ya Cao, et al. J Exp Clin Cancer Res. 2020;39:119. PMC7310559, Fig. 8
Pathway figure: CYT997-induced apoptosis in GC cells
